ciao2a (ZFIN:ZDB-GENE-040426-1965)
GO-CAM causal activity model. Organism: Danio rerio.

Annotated activities:
- ciao2a has no recorded molecular function [no data found: GO_REF:0000015]
- ciao2a acts causally upstream of or within DNA damage response [mutant phenotype: PMID 25716227]
- ciao2a acts causally upstream of or within positive regulation of apoptotic process [mutant phenotype: PMID 25716227]
- ciao2a acts causally upstream of or within cellular response to UV [mutant phenotype: PMID 25716227]
Other statements:
- ciao2a has no recorded location [no data found: GO_REF:0000015]